Pyridoxal 5'-phosphate biosynthesis in Tropheryma whipplei (strain TW08/27) (Whipple's bacillus)

Class: Cofactor biosynthesis

Member: Pyridoxal 5'-phosphate synthase subunit PdxS, gene pdxS (TW506), UniProt Q83HM5, EC 4.3.3.6
  aldehydo-D-ribose 5-phosphate + D-glyceraldehyde 3-phosphate + L-glutamine = pyridoxal 5'-phosphate + L-glutamate + phosphate + 3 H2O + H(+) [RHEA:31507]
  Function: Catalyzes the formation of pyridoxal 5'-phosphate from ribose 5-phosphate (RBP), glyceraldehyde 3-phosphate (G3P) and ammonia. The ammonia is provided by the PdxT subunit. Can also use ribulose 5-phosphate and dihydroxyacetone phosphate as substrates, resulting from enzyme-catalyzed isomerization of RBP and G3P, respectively.
  Evidence for the pathway: by sequence model
Member: Pyridoxal 5'-phosphate synthase subunit PdxT, gene pdxT (TW505), UniProt Q83HM6, EC 4.3.3.6, 3.5.1.2
  aldehydo-D-ribose 5-phosphate + D-glyceraldehyde 3-phosphate + L-glutamine = pyridoxal 5'-phosphate + L-glutamate + phosphate + 3 H2O + H(+) [RHEA:31507]
  L-glutamine + H2O = L-glutamate + NH4(+) [RHEA:15889]
  Function: Catalyzes the hydrolysis of glutamine to glutamate and ammonia as part of the biosynthesis of pyridoxal 5'-phosphate. The resulting ammonia molecule is channeled to the active site of PdxS.
  Evidence for the pathway: by sequence model
